EC 3.1.4.4: phospholipase D (BRENDA) (part 2 of 23)

Protein (continued):
- further papers [Mander 2009, Rappley 2009, Riebeling 2008, Rudge 2009, Lee 2009b, Raghu 2009, Uesugi 2009, Oda 2009, Greco 2009, Park 2010, Morasso 2009, Buxmann 2010a, Buxmann 2010b, Issuree 2009, Peltz 2009, Cowell 2009, Madrid 2010, El Azreq 2010, Everett 2010, Steinhour 2008, Webb 2010, Mor 2009, Henkels 2010, Kawasaki 2008, Sun 2008]
- further papers [Ma 2010, Hodges 2011, Jaafar 2011, Shen 2011, Lavieri 2010, Tiwari 2011, Abdelkafi 2011, Tanaka 2013, Damnjanovic 2013, Bumpus 2017, Scott 2015, Spencer 2015, Zhou 2018, Tao 2017, Thakur 2016, Park 2018, Mao 2017, Li 2018, Zhu 2015]
- 1218R; Mycobacterium marinum, Mycobacterium marinum 1218R [Johansen 1996]
- AA586; Streptomyces sp., Streptomyces sp. AA586 [Ichikawa 2004]
- Columbia ecotype; Arabidopsis thaliana [Taniguchi 2010]
- Duch; Fragaria x ananassa, Fragaria x ananassa Duch [Yuan 2005]
- L. Walp, isozyme PLDalpha, recombinant enzyme; Vigna unguiculata [El Maarouf 2000]
- L. Walp, recombinant protein; Vigna unguiculata [Abergel 2001]
- L. cv. Handate; Arachis hypogaea [Nakazawa 2006]
- N-acylethanolamine-specific phospholipase D, NAPE-PLD; Homo sapiens, Rattus norvegicus [Wang 2006]
- PLD1 and PLD2; Mus musculus [Moon 2009]
- PLDalpha, PLDbeta; Arabidopsis thaliana [Zheng 2000]
- Winter rape; Brassica napus [Novotna 1999]
- Wistar rats; Rattus norvegicus [Brandenburg 2008]
- cabbage, best source of enzyme tested; Brassica oleracea [Aurich 2002]
- castor bean; Ricinus communis [Pappan 1999]
- commercial preparation; Arachis hypogaea, Brassica oleracea, Streptomyces sp. [Rose 2006]
- cultivar Bug; Avena sativa [Kabachevskaya 2004]
- cv. Nipponbare; Oryza sativa [Yamaguchi 2004]
- diverse strains from soil, isolated from 25 soil samples in Setagaya, Tokyo, Japan; Actinobacteria [Nakazawa 2009]
- ecotype Columbia-O; Arabidopsis thaliana [Krinke 2009]
- elevated activity during early logarithmic growth phase; Tetrahymena pyriformis [Wang 2001a]
- female and male Sprague-Dawley rats, isozyme PLD1; Rattus norvegicus [Moon 2008]
- gene HaPLDalpha; Helianthus annuus [Moreno-Perez 2010]
- gene pld-1; Caenorhabditis elegans [Raghu 2009]
- gene pld1; Danio rerio [Zeng 2009]
- gene pldB; Dictyostelium discoideum, Dictyostelium discoideum AX3 [Ray 2011]
- gene pldepsilon; Arabidopsis thaliana [Hong 2009b]
- isoform N-acyl phosphatidylethanolamine phospholipase D; Mus musculus [Egertova 2008]
- isoform PL D1; Homo sapiens [Ohguchi 2006]
- isoform PLD2; Homo sapiens, Brassica oleracea [Koch 2006, Lerchner 2006]
- isozyme PLD1; Rattus norvegicus [Glitsch 2010]
- isozyme PLD2; Rattus norvegicus, Homo sapiens, Mus musculus [Freyberg 2002, Hamdi 2008, Koch 2009, Knoepp 2008]
- isozyme PLDalpha, mechanically wounded leaves; Arabidopsis thaliana [Zien 2001]
- isozyme PLDalpha1; Arabidopsis thaliana [Hong 2008b]
- isozyme PLDalpha3; Arabidopsis thaliana [Hong 2008c]
- isozyme PLDbeta; Arabidopsis thaliana [Zheng 2002]
- isozymes PLD1 and PDL2; Mammalia [Riebeling 2008]
- isozymes PLD1 and PLD2; Homo sapiens, Mus musculus, Rattus norvegicus, Bos taurus [Liu 2008, Rudge 2009, Lee 2009b, Oliveira 2010, Park 2009, Haga 2009, Kang 2009, Idkowiak-Baldys 2009, Yoon 2009]
- isozymes PLD1 and PLD2, and two splice variants of PLD1, PLD1a and PLD1b; Homo sapiens, Mus musculus, Rattus norvegicus [Kanaho 2009]
- isozymes PLD1, PLD2; Homo sapiens [Hodgkin 2000]
- isozymes PLD1, PLD2, regulation of enzyme activity; Mammalia [Exton 2000]
- isozymes PLD1b and PLD2a; Homo sapiens [Rappley 2009]
- isozymes PLD2 and PLD1; Oryctolagus cuniculus [Lee 2009b]
- isozymes PLDalpha1, PLDdelta, and PLDepsilon; Arabidopsis thaliana [Hong 2009a]
- isozynmes PLD1 and PLD2; Homo sapiens [Donaldson 2009]
- madagascar periwinkles; Catharanthus roseus [Pappan 1999]
- maize; Zea mays [Ueki 1995]
- male BALB/c mice; Mus musculus [Issuree 2009]
- mc(2)155; Mycolicibacterium smegmatis, Mycolicibacterium smegmatis mc(2)155 / ATCC 700084 [Johansen 1996]
- mung bean; Vigna radiata [Herman 1980]
- not all strains carry the gene pldA; Pseudomonas aeruginosa [Wilderman 2001]
- patients with acute coronary syndromes infected with Chlamydophila pneumoniae; Chlamydia pneumoniae [Mancini 2009]
- peanut; Arachis hypogaea [Heller 1974, Tzur 1972]
- phosphatidylinositol bisphosphate independent isoform PLDalpha, phosphatidylinositol 4,5-bisphosphate dependent isoform PLDbeta/gamma, oleate-stimulated PLDdelta; Brassica napus [Profotova 2006]
- phosphatidylinositol-4,5-bisphosphate-dependent isozyme; Nicotiana tabacum [Pejchar 2008]
- recombinant; Brassica oleracea, Homo sapiens [Younus 2004, Lee 2004]
- recombinant enzyme; Streptomyces septatus, Streptomyces septatus TH-2 [Uesugi 2005]
- rice; Oryza sativa [Ueki 1995]
- savoy cabbage; Brassica oleracea [Yang 1969, Allgyer 1979, Abousalham 1995]
- soybean; Glycine max [Abousalham 1993]
- strain ATCC 19606; Acinetobacter baumannii [Jacobs 2010]
- strain H37Rv and strain H37Ra; Mycobacterium tuberculosis [Johansen 1996]
- strain Madrid Evir, a virulent revertant of the attenuated Madrid E strain, gene pld; Rickettsia prowazekii [Driskell 2009]
- subsp. japonica cv. Nipponbare, 17 PLD genes encoding isozymes, e.g. genes OsPLDalpha1, OsPLDalpha5, and OsPLDbeta1; Oryza sativa [Yamaguchi 2009]
- two splice variants, PLD1 and PLD2; Homo sapiens [Brandenburg 2014]
- var. capitata; Brassica oleracea [Sato 2004]
- var. sabauda; Brassica oleracea var. capitata [Virto 2000]
- white cabbage, isozyme PLD2alpha; Brassica oleracea [Dippe 2009b]
- yeast; Saccharomyces cerevisiae [Pappan 1999, Ella 1995]
- A0A0D4WV12; Sicarius terrosus [Lajoie 2015]
- A0A0E4B8Q4 (bifunctional enzyme, displays activities of EC 3.1.4.3 and EC 3.1.4.4); Streptomyces sp. NA684 [Matsumoto 2015]
- A0A0G4AKV1; Brassica juncea var. juncea [Khatoon 2015]
- A2BG86 (PLD2; isozyme PLD2 encoded by gene pld2); Danio rerio [Raghu 2009]
- A4USB4 (isoform 6); Loxosceles intermedia [Appel 2008]
- B0FZD9; Streptomyces sp. [Lee 2009a]
- coxIV (Q8KRK5) (gene pld); Streptomyces chromofuscus [Liu 2014]
- D7P5D9, D7P5E0, D7P5E1 (D7P5D9: cv. Samsun and Bright Yellow 2, different isozymes; D7P5E0: cv. Samsun and Bright Yellow 2, isozyme PLDbeta1; D7P5E1: cv. Samsun and Bright Yellow 2, isozyme PLDdelta); Nicotiana tabacum [Pleskot 2010]
- E0D7I2; Streptomyces racemochromogenes, Streptomyces racemochromogenes 10-3 [Nakazawa 2010, Chen 2013]
- P0CE83, Q2XQ09 (P0CE83: isoform LiRecDT2; Q2XQ09: isoform LiRecDT3); Loxosceles intermedia [Ribeiro 2007]
- P84147 (PMF strain); Streptomyces sp. [Uesugi 2009]
- PLD (Q09VU3); Vitis vinifera [Wan 2008]
- PLD (Q09VU3) (enzyme expression and activity are increased at beginning of heat acclimation); Vitis vinifera [Wan 2007]
- PLD (Q5BMR2); Phytophthora infestans [Meijer 2005]
- PLD (Q5WR67); Paralichthys olivaceus [Jeon 2008]
- pld (Q710M6) (isoform PLDbeta1; identification of 17 phospholipase D genes including isoform SP-PLD harboring a signal peptide at the N-terminus. Most genes are differentially expressed in different tissues, are induced by hormones or stress conditions); Oryza sativa [Li 2007]
- Pld (Q7KML4) (gene pld); Drosophila melanogaster [Raghu 2009]

References:
[Yang 1969] Yang, S.F. Phospholipase D from savoy cabbage (1969), Methods Enzymol., 14, 208-210.
[Herman 1980] Herman, E.M.; Chrispeels, M.J. Characteristics and subcellular localization of phosphoplipase D and phosphatidic acid phosphatase in mung bean cotyledons (1980), Plant Physiol., 66, 1001-1007.
[Allgyer 1979] Allgyer, T.T.; Wells, M.A. Phospholipase D from savoy cabbage: purification and preliminary kinetic characterization (1979), Biochemistry, 18, 5348-5353.
[Heller 1974] Heller, M.; Mozes, N.; Peri, I.; Maes, E. Phospholipase D from peanut seeds. Final purification and some properties of the enzyme (1974), Biochim. Biophys. Acta, 369, 397-410.
[Tzur 1972] Tzur, R.; Shapiro, B. Purification of phospholipase D from peanuts (1972), Biochim. Biophys. Acta, 280, 290-296.
[Abousalham 1995] Abousalham, A.; Teissere, M.; Gardies, A.M.; Verger, R.; Noat, G. Phospholipase D from soybean (Glycine max L.) suspension-cultured cells: purification, structural and enzymatic properties (1995), Plant Cell Physiol., 36, 989-996.
[Abousalham 1993] Abousalham, A.; Riviere, M.; Teissere, M.; Verger, R. Improved purification and biochemical characterization of phospholipase D from cabbage (1993), Biochim. Biophys. Acta, 1158, 1-7.
[Ueki 1995] Ueki, J.; Morioka, S.; Komari, T.; Kumashiro, T. Purification and characterization of phospholipase D (PLD) from rice (Oryza sativa L.) and cloning of cDNA for PLD from rice and maize (Zea mays L.) (1995), Plant Cell Physiol., 36, 903-914.
[Pappan 1999] Pappan, K.; Wang, X. Molecular and biochemical properties and physiological roles of plant phospholipase D (1999), Biochim. Biophys. Acta, 1439, 151-166.
[Ella 1995] Ella, K.M.; Dolan, J.W.; Meier, K.E. Characterization of a regulated form of phospholipase D in the yeast Saccharomyces cerevisiae (1995), Biochem. J., 307, 799-805.
[Novotna 1999] Novotna, Z.; Kas, J.; Daussant, J.; Sajdok, J.; Valentova, O. Purification and characterisation of rape seed phospholipase D (1999), Plant Physiol. Biochem., 37, 531-537.
[Abergel 2001] Abergel, C.; Abousalham, A.; Chenivesse, S.; Riviere, M.; Moustacas-Gardies, A.M.; Verger, R. Crystallization and preliminary crystallographic study of a recombinant phospholipase D from cowpea (Vigna unguiculata L. Walp) (2001), Acta Crystallogr. Sect. D, 57, 320-322.
[Exton 2000] Exton, J.H. Phospholipase D (2000), Ann. N. Y. Acad. Sci., 905, 61-68.
[Zheng 2002] Zheng, L.; Shan, J.; Krishnamoorthi, R.; Wang, X. Activation of plant phospholipase Dbeta by phosphatidylinositol 4,5-bisphosphate: Characterization of binding site and mode of action (2002), Biochemistry, 41, 4546-4553.
[Zien 2001] Zien, C.A.; Wang, C.; Wang, X.; Welti, R. In vivo substrates and the contribution of the common phospholipase D, PLDa, to wound-induced metabolism of lipids in Arabidopsis (2001), Biochim. Biophys. Acta, 1530, 236-248.
[Aurich 2002] Aurich, I.; Durrschmidt, P.; Schierhorn, A.; Ulbrich-Hofmann, R. Production of octadecylphospho-L-serine by phospholipase D (2002), Biotechnol. Lett., 24, 585-590.
[Virto 2000] Virto, C.; Svensson, I.; Adlercreutz, P. Hydrolytic and transphosphatidylation activities of phospholipase D from Savoy cabbage towards lysophosphatidylcholine (2000), Chem. Phys. Lipids, 106, 41-51.
[Hodgkin 2000] Hodgkin, M.N.; Masson, M.R.; Powner, D.; Saqib, K.M.; Ponting, C.P.; Wakelam, M.J.O. Phospholipase D regulation and localization is dependent upon a phosphatidylinositol 4,5-bisphosphate-specific PH domain (2000), Curr. Biol., 10, 43-46.
[Zheng 2000] Zheng, L.; Krishnamoorthi, R.; Zolkiewski, M.; Wang, X. Distinct Ca2+ binding properties of novel C2 domains of plant phospholipase D.alpha. and b (2000), J. Biol. Chem., 275, 19700-19706.
[Wang 2001a] Wang, S.; Banno, Y.; Nakashima, S.; Nozawa, Y. Enzymatic characterization of phospholipase D of protozoan Tetrahymena cells (2001), J. Eukaryot. Microbiol., 48, 194-201.
[Ichikawa 2004] Ichikawa, S.; Walde, P. Phospholipase D-mediated aggregation, fusion, and precipitation of phospholipid vesicles (2004), Langmuir, 20, 941-949.
[Freyberg 2002] Freyberg, Z.; Bourgoin, S.; Shields, D. Phospholipase D2 is localized to the rims of the Golgi apparatus in mammalian cells (2002), Mol. Biol. Cell, 13, 3930-3942.
[El Maarouf 2000] El Maarouf, H.; Carriere, F.; Riviere, M.; Abousalham, A. Functional expression in insect cells, one-step purification and characterization of a recombinant phospholipase D from cowpea (Vigna unguiculata L. Walp) (2000), Protein Eng., 13, 811-817.
[Johansen 1996] Johansen, K.A.; Gill, R.E.; Vasil, M.L. Biochemical and molecular analysis of phospholipase C and phospholipase D activity in mycobacteria (1996), Infect. Immun., 64, 3259-3266.
[Wilderman 2001] Wilderman, P.J.; Vasil, A.I.; Johnson, Z.; Vasil, M.L. Genetic and biochemical analyses of a eukaryotic-like phospholipase D of Pseudomonas aeruginosa suggest horizontal acquisition and a role for persistence in a chronic pulmonary infection model (2001), Mol. Microbiol., 39, 291-303.
[Younus 2004] Younus, H.; Rajcani, J.; Ulbrich-Hofmann, R.; Saleemuddin, M. Behaviour of a recombinant cabbage (Brassica oleracea) phospholipase D immobilized on CNBr-activated and antibody supports (2004), Biotechnol. Appl. Biochem., 40, 95-99.
[Meijer 2005] Meijer, H.J.G.; Latijnhouwers, M.; Ligterink, W.; Govers, F. A transmembrane phospholipase D in Phytophthora, a novel PLD subfamily (2005), Gene, 350, 173-182.
[Lee 2004] Lee, H.Y.; Park, J.B.; Jang, I.H.; Chae, Y.C.; Kim, J.H.; Kim, I.S.; Suh, P.G.; Ryu, S.H. Munc-18-1 inhibits phospholipase D activity by direct interaction in an epidermal growth factor-reversible manner (2004), J. Biol. Chem., 279, 16339-16348.
[Uesugi 2005] Uesugi, Y.; Mori, K.; Arima, J.; Iwabuchi, M.; Hatanaka, T. Recognition of phospholipids in Streptomyces phospholipase D (2005), J. Biol. Chem., 280, 26143-26151.
[Sato 2004] Sato, R.; Itabashi, Y.; Suzuki, A.; Hatanaka, T.; Kuksis, A. Effect of temperature on the stereoselectivity of phospholipase D toward glycerol in the transphosphatidylation of phosphatidylcholine to phosphatidylglycerol (2004), Lipids, 39, 1019-1023.
[Yamaguchi 2004] Yamaguchi, T.; Tanabe, S.; Minami, E.; Shibuya, N. Activation of phospholipase D induced by hydrogen peroxide in suspension-cultured rice cells (2004), Plant Cell Physiol., 45, 1261-1270.
[Yuan 2005] Yuan, H.; Chen, L.; Paliyath, G.; Sullivan, A.; Murr, D.P. Characterization of microsomal and mitochondrial phospholipase D activities and cloning of a phospholipase D alpha cDNA from strawberry fruits (2005), Plant Physiol. Biochem., 43, 535-547.
[Nakazawa 2006] Nakazawa, Y.; Sato, H.; Uchino, M.; Takano, K. Purification, characterization and cloning of phospholipase D from peanut seeds (2006), Protein J., 25, 212-223.
[Kabachevskaya 2004] Kabachevskaya, E.M.; Lyakhnovich, G.V.; Volotovskii, I.D. Regulation of phospholipase D activity by light and phytohormones in oat seedlings (2004), Russ. J. Plant Physiol., 51, 769-773.
[Ohguchi 2006] Ohguchi, K.; Banno, Y.; Akao, Y.; Nozawa, Y. Involvement of phospholipase D1 in collagen type I production of human dermal fibroblasts (2006), Biochem. Biophys. Res. Commun., 348, 1398-1402.
[Appel 2008] Appel, M.H.; da Silveira, R.B.; Chaim, O.M.; Paludo, K.S.; Silva, D.T.; Chaves, D.M.; da Silva, P.H.; Mangili, O.C.; Senff-Ribeiro, A.; Gremski, W.; Nader, H.B.; Veiga, S.S. Identification, cloning and functional characterization of a novel dermonecrotic toxin (phospholipase D) from brown spider (Loxosceles intermedia) venom (2008), Biochim. Biophys. Acta, 1780, 167-178.
[Li 2007] Li, G.; Lin, F.; Xue, H.W. Genome-wide analysis of the phospholipase D family in Oryza sativa and functional characterization of PLD beta 1 in seed germination (2007), Cell Res., 17, 881-894.
[Wan 2007] Wan, S.B.; Wang, W.; Wen, P.F.; Chen, J.Y.; Kong, W.F.; Pan, Q.H.; Zhan, J.C.; Tian, L.; Liu, H.T.; Huang, W.D. Cloning of phospholipase D from grape berry and its expression under heat acclimation (2007), J. Biochem. Mol. Biol., 40, 595-603.
[Wang 2006] Wang, J.; Okamoto, Y.; Morishita, J.; Tsuboi, K.; Miyatake, A.; Ueda, N. Functional analysis of the purified anandamide-generating phospholipase D as a member of the metallo-beta-lactamase family (2006), J. Biol. Chem., 281, 12325-12335.
[Egertova 2008] Egertova, M.; Simon, G.M.; Cravatt, B.F.; Elphick, M.R. Localization of N-acyl phosphatidylethanolamine phospholipase D (NAPE-PLD) expression in mouse brain: A new perspective on N-acylethanolamines as neural signaling molecules (2008), J. Comp. Neurol., 506, 604-615.
[Koch 2006] Koch, T.; Wu, D.F.; Yang, L.Q.; Brandenburg, L.O.; Hoellt, V. Role of phospholipase D2 in the agonist-induced and constitutive endocytosis of G-protein coupled receptors (2006), J. Neurochem., 97, 365-372.
[Rose 2006] Rose, T.M.; Prestwich, G.D. Synthesis and evaluation of fluorogenic substrates for phospholipase D and phospholipase C (2006), Org. Lett., 8, 2575-2578.
[Profotova 2006] Profotova, B.; Burketova, L.; Novotna, Z.; Martinec, J.; Valentova, O. Involvement of phospholipases C and D in early response to SAR and ISR inducers in Brassica napus plants (2006), Plant Physiol. Biochem., 44, 143-151.
[Lerchner 2006] Lerchner, A.; Mansfeld, J.; Kuppe, K.; Ulbrich-Hofmann, R. Probing conserved amino acids in phospholipase D (Brassica oleracea var. capitata) for their importance in hydrolysis and transphosphatidylation activity (2006), Protein Eng. Des. Sel., 19, 443-452.
[Ribeiro 2007] Ribeiro, R.O.; Chaim, O.M.; da Silveira, R.B.; Gremski, L.H.; Sade, Y.B.; Paludo, K.S.; Senff-Ribeiro, A.; de Moura, J.; Chavez-Olortegui, C.; Gremski, W.; Nader, H.B.; Veiga, S.S. Biological and structural comparison of recombinant phospholipase D toxins from Loxosceles intermedia (brown spider) venom (2007), Toxicon, 50, 1162-1174.
[Jeon 2008] Jeon, S.J.; Kim, M.S.; Ahn, S.J.; Seo, J.S.; Lim, S.U.; Sung, J.H.; Kim, N.Y.; Jeong, H.D.; Lee, H.H.; Chung, J.K. Cloning and characterization of phospholipase D from olive flounder (Paralichthys olivaceus) (2008), Fish Shellfish Immunol., 24, 542-550.
[Lee 2009a] Lee, J.S.; Bat-Ochir, M.; Demirev, A.V.; Nam, D.H. Molecular cloning of the phospholipase D gene from Streptomyces sp. YU100 and its expression in Escherichia coli (2009), J. Microbiol., 47, 116-122.
[Krinke 2009] Krinke, O.; Flemr, M.; Vergnolle, C.; Collin, S.; Renou, J.P.; Taconnat, L.; Yu, A.; Burketova, L.; Valentova, O.; Zachowski, A.; Ruelland, E. Phospholipase D activation is an early component of the salicylic acid signaling pathway in Arabidopsis thaliana cell suspensions (2009), Plant Physiol., 150, 424-436.
[Wan 2008] Wan, S.B.; Tian, L.; Tian, R.R.; Pan, Q.H.; Zhan, J.C.; Wen, P.F.; Chen, J.Y.; Zhang, P.; Wang, W.; Huang, W.D. Involvement of phospholipase D in the low temperature acclimation-induced thermotolerance in grape berry (2008), Plant Physiol. Biochem., 47, 504-510.
[Liu 2008] Liu, Y.; Fanburg, B.L. Phospholipase D signaling in serotonin-induced mitogenesis of pulmonary artery smooth muscle cells (2008), Am. J. Physiol. Lung Cell Mol. Physiol., 295, L471-L478.
[Dippe 2009b] Dippe, M.; Ulbrich-Hofmann, R. Spectrophotometric determination of phosphatidic acid via iron(III) complexation for assaying phospholipase D activity (2009), Anal. Biochem., 392, 169-173.
[Mander 2009] Mander, P.; Simkhada, J.R.; Cho, S.S.; Park, S.J.; Choi, H.S.; Lee, H.C.; Sohng, J.K.; Yoo, J.C. A novel Ca2+-dependent phospholipase D from Streptomyces tendae, possessing only hydrolytic activity (2009), Arch. Pharm. Res., 32, 1461-1467.
[Rappley 2009] Rappley, I.; Gitler, A.D.; Selvy, P.E.; LaVoie, M.J.; Levy, B.D.; Brown, H.A.; Lindquist, S.; Selkoe, D.J. Evidence that alpha-synuclein does not inhibit phospholipase D (2009), Biochemistry, 48, 1077-1083.
[Hamdi 2008] Hamdi, S.M.; Cariven, C.; Coronas, S.; Malet, N.; Chap, H.; Perret, B.; Salles, J.P.; Record, M. Potential role of phospholipase D2 in increasing interleukin-2 production by T-lymphocytes through activation of mitogen-activated protein kinases ERK1/ERK2 (2008), Biochim. Biophys. Acta, 1781, 263-269.
[Riebeling 2008] Riebeling, C.; Bourgoin, S.; Shields, D. Caspase cleavage of phospholipase D1 in vitro alters its regulation and reveals a novel property of the loop region (2008), Biochim. Biophys. Acta, 1781, 376-382.
[Donaldson 2009] Donaldson, J.G. Phospholipase D in endocytosis and endosomal recycling pathways (2009), Biochim. Biophys. Acta, 1791, 845-849.
[Rudge 2009] Rudge, S.A.; Wakelam, M.J. Inter-regulatory dynamics of phospholipase D and the actin cytoskeleton (2009), Biochim. Biophys. Acta, 1791, 856-861.
[Lee 2009b] Lee, C.S.; Kim, K.L.; Jang, J.H.; Choi, Y.S.; Suh, P.G.; Ryu, S.H. The roles of phospholipase D in EGFR signaling (2009), Biochim. Biophys. Acta, 1791, 862-868.
[Raghu 2009] Raghu, P.; Manifava, M.; Coadwell, J.; Ktistakis, N.T. Emerging findings from studies of phospholipase D in model organisms (and a short update on phosphatidic acid effectors) (2009), Biochim. Biophys. Acta, 1791, 889-897.
[Kanaho 2009] Kanaho, Y.; Funakoshi, Y.; Hasegawa, H. Phospholipase D signalling and its involvement in neurite outgrowth (2009), Biochim. Biophys. Acta, 1791, 898-904.
[Uesugi 2009] Uesugi, Y.; Hatanaka, T. Phospholipase D mechanism using Streptomyces PLD (2009), Biochim. Biophys. Acta, 1791, 962-969.
[Oliveira 2010] Oliveira, T.G.; Di Paolo, G. Phospholipase D in brain function and Alzheimer's disease (2010), Biochim. Biophys. Acta, 1801, 799-805.
[Oda 2009] Oda, K.; Imura, M.; Ueda, Y.; Hosokawa, M.; Kobayashi, M.; Matsubara, J.; Sato, M.; Kumura, N.; Izumi, M.; Nakajima, S.; Sugio, T.; Baba, N. A combination of unnatural phosphatidyl acceptor and tandem electrospray ionization mass spectrometry for tracing phospholipase D activity (2009), Biosci. Biotechnol. Biochem., 73, 1233-1237.
[Park 2009] Park, M.H.; Ahn, B.H.; Hong, Y.K.; Min, D.S. Overexpression of phospholipase D enhances matrix metalloproteinase-2 expression and glioma cell invasion via protein kinase C and protein kinase A/NF-kappaB/Sp1-mediated signaling pathways (2009), Carcinogenesis, 30, 356-365.
[Pejchar 2008] Pejchar, P.; Pleskot, R.; Schwarzerova, K.; Martinec, J.; Valentova, O.; Novotna, Z. Aluminum ions inhibit phospholipase D in a microtubule-dependent manner (2008), Cell Biol. Int., 32, 554-556.
[Greco 2009] Greco, E.; Santucci, M.B.; Quintiliani, G.; Papi, M.; De Spirito, M.; Fraziano, M. CpG oligodeoxynucleotides promote phospholipase D dependent phagolysosome maturation and intracellular mycobacterial killing in M. tuberculosis infected type II alveolar epithelial cells (2009), Cell. Immunol., 259, 1-4.
[Park 2010] Park, S.Y.; Cho, J.H.; Ma, W.; Choi, H.J.; Han, J.S. Phospholipase D2 acts as an important regulator in LPS-induced nitric oxide synthesis in Raw 264.7 cells (2010), Cell. Signal., 22, 619-628.
[Morasso 2009] Morasso, C.; Bellini, T.; Monti, D.; Bassi, M.; Prosperi, D.; Riva, S. Dispersed phantom scatterer technique reveals subtle differences in substrate recognition by phospholipase D inactive mutants (2009), ChemBioChem, 10, 639-644.
[Buxmann 2010a] Buxmann, W.; Bindrich, U.; Heinz, V.; Knorr, D.; Franke, K. Influencing emulsifying properties of egg yolk by enzymatic modification by phospholipase D from Streptomyces chromofuscus Part 1: technological properties of incubated egg yolk (2010), Colloids Surf. B Biointerfaces, 76, 186-191.
[Buxmann 2010b] Buxmann, W.; Bindrich, U.; Strijowski, U.; Heinz, V.; Knorr, D.; Franke, K. Influencing emulsifying properties of egg yolk by enzymatic modification with phospholipase D. Part 2: structural changes of egg yolk due to incubation (2010), Colloids Surf. B Biointerfaces, 76, 192-198.
[Zeng 2009] Zeng, X.X.; Zheng, X.; Xiang, Y.; Cho, H.P.; Jessen, J.R.; Zhong, T.P.; Solnica-Krezel, L.; Brown, H.A. Phospholipase D1 is required for angiogenesis of intersegmental blood vessels in zebrafish (2009), Dev. Biol., 328, 363-376.
[Haga 2009] Haga, Y.; Miwa, N.; Jahangeer, S.; Okada, T.; Nakamura, S. CtBP1/BARS is an activator of phospholipase D1 necessary for agonist-induced macropinocytosis (2009), EMBO J., 28, 1197-1207.
[Kang 2009] Kang, D.W.; Lee, J.Y.; Oh, D.H.; Park, S.Y.; Woo, T.M.; Kim, M.K.; Park, M.H.; Jang, Y.H.; Min, d.o..S. Triptolide-induced suppression of phospholipase D expression inhibits proliferation of MDA-MB-231 breast cancer cells (2009), Exp. Mol. Med., 41, 678-685.
[Issuree 2009] Issuree, P.D.; Pushparaj, P.N.; Pervaiz, S.; Melendez, A.J. Resveratrol attenuates C5a-induced inflammatory responses in vitro and in vivo by inhibiting phospholipase D and sphingosine kinase activities (2009), FASEB J., 23, 2412-2424.
[Glitsch 2010] Glitsch, M.D. Activation of native TRPC3 cation channels by phospholipase D (2010), FASEB J., 24, 318-325.
[Driskell 2009] Driskell, L.O.; Yu, X.J.; Zhang, L.; Liu, Y.; Popov, V.L.; Walker, D.H.; Tucker, A.M.; Wood, D.O. Directed mutagenesis of the Rickettsia prowazekii pld gene encoding phospholipase D (2009), Infect. Immun., 77, 3244-3248.
[Jacobs 2010] Jacobs, A.C.; Hood, I.; Boyd, K.L.; Olson, P.D.; Morrison, J.M.; Carson, S.; Sayood, K.; Iwen, P.C.; Skaar, E.P.; Dunman, P.M. Inactivation of phospholipase D diminishes Acinetobacter baumannii pathogenesis (2010), Infect. Immun., 78, 1952-1962.
[Peltz 2009] Peltz, A.; Sherwani, S.I.; Kotha, S.R.; Mazerik, J.N.; O'Connor Butler, E.S.; Kuppusamy, M.L.; Hagele, T.; Magalang, U.J.; Kuppusamy, P.; Marsh, C.B.; Parinandi, N.L. Calcium and calmodulin regulate mercury-induced phospholipase D activation in vascular endothelial cells (2009), Int. J. Toxicol., 28, 190-206.
[Idkowiak-Baldys 2009] Idkowiak-Baldys, J.; Baldys, A.; Raymond, J.R.; Hannun, Y.A. Sustained receptor stimulation leads to sequestration of recycling endosomes in a classical protein kinase C- and phospholipase D-dependent manner (2009), J. Biol. Chem., 284, 22322-22331.
[Cowell 2009] Cowell, C.F.; Doeppler, H.; Yan, I.K.; Hausser, A.; Umezawa, Y.; Storz, P. Mitochondrial diacylglycerol initiates protein-kinase D1-mediated ROS signaling (2009), J. Cell Sci., 122, 919-928.
[Madrid 2010] Madrid, E.; Corchete, P. Silymarin secretion and its elicitation by methyl jasmonate in cell cultures of Silybum marianum is mediated by phospholipase D-phosphatidic acid (2010), J. Exp. Bot., 61, 747-754.
[El Azreq 2010] El Azreq, M.A.; Garceau, V.; Harbour, D.; Pivot-Pajot, C.; Bourgoin, S.G. Cytohesin-1 regulates the Arf6-phospholipase D signaling axis in human neutrophils: impact on superoxide anion production and secretion (2010), J. Immunol., 184, 637-649.
[Koch 2009] Koch, T.; Seifert, A.; Wu, D.F.; Rankovic, M.; Kraus, J.; Boerner, C.; Brandenburg, L.O.; Schroeder, H.; Hoellt, V. mu-opioid receptor-stimulated synthesis of reactive oxygen species is mediated via phospholipase D2 (2009), J. Neurochem., 110, 1288-1296.
[Everett 2010] Everett, P.B.; Senogles, S.E. D3 dopamine receptor signals to activation of phospholipase D through a complex with Rho (2010), J. Neurochem., 112, 963-971.
[Moon 2008] Moon, C.; Kim, H.; Kim, S.; Lee, Y.; Shin, M.K.; Min, d.o..S.; Shin, T. Transient expression of phospholipase D1 during heart development in rats (2008), J. Vet. Med. Sci., 70, 411-413.
[Moon 2009] Moon, C.; Jeong, J.; Shin, M.K.; Min, d.o..S.; Shin, T. Expression of phospholipase D isozymes in mouse lungs during postnatal development (2009), J. Vet. Med. Sci., 71, 965-968.
[Mancini 2009] Mancini, F.; Savarino, A.; Losardo, M.; Cassone, A.; Ciervo, A. Characterization of the serological response to phospholipase D protein of Chlamydophila pneumoniae in patients with acute coronary syndromes (2009), Microbes Infect., 11, 367-373.
[Nakazawa 2009] Nakazawa, Y.; Uchino, M.; Sagane, Y.; Sato, H.; Takano, K. Isolation and characterization of actinomycetes strains that produce phospholipase D having high transphosphatidylation activity (2009), Microbiol. Res., 164, 43-48.
[Steinhour 2008] Steinhour, E.; Sherwani, S.I.; Mazerik, J.N.; Ciapala, V.; O'Connor Butler, E.; Cruff, J.P.; Magalang, U.; Parthasarathy, S.; Sen, C.K.; Marsh, C.B.; Kuppusamy, P.; Parinandi, N.L. Redox-active antioxidant modulation of lipid signaling in vascular endothelial cells: vitamin C induces activation of phospholipase D through phospholipase A2, lipoxygenase, and cyclooxygenase (2008), Mol. Cell. Biochem., 315, 97-112.
[Webb 2010] Webb, L.M.; Arnholt, A.T.; Venable, M.E. Phospholipase D modulation by ceramide in senescence (2010), Mol. Cell. Biochem., 337, 153-158.
[Mor 2009] Mor, A.; Wynne, J.P.; Ahearn, I.M.; Dustin, M.L.; Du, G.; Philips, M.R. Phospholipase D1 regulates lymphocyte adhesion via upregulation of Rap1 at the plasma membrane (2009), Mol. Cell. Biol., 29, 3297-3306.
[Henkels 2010] Henkels, K.M.; Peng, H.J.; Frondorf, K.; Gomez-Cambronero, J. A comprehensive model that explains the regulation of phospholipase D2 activity by phosphorylation-dephosphorylation (2010), Mol. Cell. Biol., 30, 2251-2263.
[Yoon 2009] Yoon, S.H.; Min, d.o..S.; Bae, Y.S. Over-expression of phospholipase D isozymes down-regulates protein kinase CKII activity via proteasome-dependent CKIIbeta degradation in NIH3T3 cells (2009), Mol. Cells, 27, 299-305.
[Knoepp 2008] Knoepp, S.M.; Chahal, M.S.; Xie, Y.; Zhang, Z.; Brauner, D.J.; Hallman, M.A.; Robinson, S.A.; Han, S.; Imai, M.; Tomlinson, S.; Meier, K.E. Effects of active and inactive phospholipase D2 on signal transduction, adhesion, migration, invasion, and metastasis in EL4 lymphoma cells (2008), Mol. Pharmacol., 74, 574-584.
[Hong 2008b] Hong, Y.; Zheng, S.; Wang, X. Dual functions of phospholipase Dalpha1 in plant response to drought (2008), Mol. Plant, 1, 262-269.
[Kawasaki 2008] Kawasaki, S.; Watanabe, S.; Kimura, S.; Fujita, R.; Ochiai, J.; Sasaki, K. Regulation of dopamine-induced Na+ current response by small G-protein RhoB or C and phospholipase D in Aplysia neurons (2008), Neurosci. Res., 60, 147-155.
[Brandenburg 2008] Brandenburg, L.O.; Konrad, M.; Wruck, C.; Koch, T.; Pufe, T.; Lucius, R. Involvement of formyl-peptide-receptor-like-1 and phospholipase D in the internalization and signal transduction of amyloid beta 1-42 in glial cells (2008), Neuroscience, 156, 266-276.
[Hong 2009a] Hong, Y.; Zhang, W.; Wang, X. Phospholipase D and phosphatidic acid signalling in plant response to drought and salinity (2009), Plant Cell Environ., 33, 627-635.
[Hong 2009b] Hong, Y.; Devaiah, S.P.; Bahn, S.C.; Thamasandra, B.N.; Li, M.; Welti, R.; Wang, X. Phospholipase D epsilon and phosphatidic acid enhance Arabidopsis nitrogen signaling and growth (2009), Plant J., 58, 376-387.
[Pleskot 2010] Pleskot, R.; Potocky, M.; Pejchar, P.; Linek, J.; Bezvoda, R.; Martinec, J.; Valentova, O.; Novotna, Z.; Zarsky, V. Mutual regulation of plant phospholipase D and the actin cytoskeleton (2010), Plant J., 62, 494-507.
[Yamaguchi 2009] Yamaguchi, T.; Kuroda, M.; Yamakawa, H.; Ashizawa, T.; Hirayae, K.; Kurimoto, L.; Shinya, T.; Shibuya, N. Suppression of a phospholipase D gene, OsPLDbeta1, activates defense responses and increases disease resistance in rice (2009), Plant Physiol., 150, 308-319.
[Hong 2008c] Hong, Y.; Pan, X.; Welti, R.; Wang, X. The effect of phospholipase Dalpha3 on Arabidopsis response to hyperosmotic stress and glucose (2008), Plant Signal. Behav., 3, 1099-1100.
[Taniguchi 2010] Taniguchi, Y.Y.; Taniguchi, M.; Tsuge, T.; Oka, A.; Aoyama, T. Involvement of Arabidopsis thaliana phospholipase Dzeta2 in root hydrotropism through the suppression of root gravitropism (2010), Planta, 231, 491-497.
[Sun 2008] Sun, Y.; Fang, Y.; Yoon, M.S.; Zhang, C.; Roccio, M.; Zwartkruis, F.J.; Armstrong, M.; Brown, H.A.; Chen, J. Phospholipase D1 is an effector of Rheb in the mTOR pathway (2008), Proc. Natl. Acad. Sci. USA, 105, 8286-8291.
[Ray 2011] Ray, S.; Chen, Y.; Ayoung, J.; Hanna, R.; Brazill, D. Phospholipase D controls Dictyostelium development by regulating G protein signaling (2011), Cell. Signal., 23, 335-343.
[Ma 2010] Ma, W.N.; Park, S.Y.; Han, J.S. Role of phospholipase D1 in glucose-induced insulin secretion in pancreatic beta cells (2010), Exp. Mol. Med., 42, 456-464.
[Hodges 2011] Hodges, R.R.; Guilbert, E.; Shatos, M.A.; Natarajan, V.; Dartt, D.A. Phospholipase D1, but not D2, regulates protein secretion via Rho/ROCK in a Ras/Raf-independent, MEK-dependent manner in rat lacrimal gland (2011), Invest. Ophthalmol. Vis. Sci., 52, 2199-2210.
[Jaafar 2011] Jaafar, R.; Zeiller, C.; Pirola, L.; Di Grazia, A.; Naro, F.; Vidal, H.; Lefai, E.; Nemoz, G. Phospholipase D regulates myogenic differentiation through the activation of both mTORC1 and mTORC2 complexes (2011), J. Biol. Chem., 286, 22609-22621.
[Shen 2011] Shen, P.; Wang, R.; Jing, W.; Zhang, W. Rice phospholipase Dalpha is involved in salt tolerance by the mediation of H+-ATPase activity and transcription (2011), J. Integr. Plant Biol., 53, 289-299.
[Lavieri 2010] Lavieri, R.R.; Scott, S.A.; Selvy, P.E.; Kim, K.; Jadhav, S.; Morrison, R.D.; Daniels, J.S.; Brown, H.A.; Lindsley, C.W. Design, synthesis, and biological evaluation of halogenated N-(2-(4-oxo-1-phenyl-1,3,8-triazaspiro[4.5]decan-8-yl)ethyl)benzamides: discovery of an isoform-selective small molecule phospholipase D2 inhibitor (2010), J. Med. Chem., 53, 6706-6719.
[Moreno-Perez 2010] Moreno-Perez, A.J.; Martinez-Force, E.; Garces, R.; Salas, J.J. Phospholipase Dalpha from sunflower (Helianthus annuus): cloning and functional characterization (2010), J. Plant Physiol., 167, 503-511.
[Tiwari 2011] Tiwari, K.; Paliyath, G. Cloning, expression and functional characterization of the C2 domain from tomato phospholipase Dalpha (2011), Plant Physiol. Biochem., 49, 18-32.
[Abdelkafi 2011] Abdelkafi, S.; Abousalham, A. Kinetic study of sunflower phospholipase Dalpha: Interactions with micellar substrate, detergents and metals (2011), Plant Physiol. Biochem., 49, 752-757.
[Nakazawa 2010] Nakazawa, Y.; Sagane, Y.; Kikuchi, T.; Uchino, M.; Nagai, T.; Sato, H.; Toeda, K.; Takano, K. Purification, biochemical characterization, and cloning of phospholipase D from Streptomyces racemochromogenes strain 10-3 (2010), Protein J., 29, 598-608.
[Chen 2013] Chen, S.; Xu, L.; Li, Y.; Hao, N.; Yan, M. Bioconversion of phosphatidylserine by phospholipase D from Streptomyces racemochromogenes in a microaqueous water-immiscible organic solvent (2013), Biosci. Biotechnol. Biochem., 77, 1939-1941.
[Tanaka 2013] Tanaka, T.; Kida, T.; Imai, H.; Morishige, J.; Yamashita, R.; Matsuoka, H.; Uozumi, S.; Satouchi, K.; Nagano, M.; Tokumura, A. Identification of a sphingolipid-specific phospholipase D activity associated with the generation of phytoceramide-1-phosphate in cabbage leaves (2013), FEBS J., 280, 3797-3809.
[Liu 2014] Liu, Y.; Zhang, T.; Qiao, J.; Liu, X.; Bo, J.; Wang, J.; Lu, F. High-yield phosphatidylserine production via yeast surface display of phospholipase D from Streptomyces chromofuscus on Pichia pastoris (2014), J. Agric. Food Chem., 62, 5354-5360.
[Damnjanovic 2013] Damnjanovic, J.; Iwasaki, Y. Phospholipase D as a catalyst: application in phospholipid synthesis, molecular structure and protein engineering (2013), J. Biosci. Bioeng., 116, 271-280.
[Brandenburg 2014] Brandenburg, L.O.; Pufe, T.; Koch, T. Role of phospholipase d in G-protein coupled receptor function (2014), Membranes, 4, 302-318.
[Bumpus 2017] Bumpus, T.W.; Baskin, J.M. Clickable substrate mimics enable imaging of phospholipase D activity (2017), ACS Cent. Sci., 3, 1070-1077 .
[Scott 2015] Scott, S.; Spencer, C.; OReilly, M.; Brown, K.; Lavieri, R.; Cho, C.; Jung, D.; Larock, R.; Brown, H.; Lindsley, C. Discovery of desketoraloxifene analogues as inhibitors of mammalian, Pseudomonas aeruginosa, and NAPE phospholipase D enzymes (2015), ACS Chem. Biol., 10, 421-432 .
[Spencer 2015] Spencer, C.; Brown, H.A. Biochemical characterization of a Pseudomonas aeruginosa phospholipase D (2015), Biochemistry, 54, 1208-1218 .
[Zhou 2018] Zhou, W.B.; Gong, J.S.; Hou, H.J.; Li, H.; Lu, Z.M.; Xu, H.Y.; Xu, Z.H.; Shi, J.S. Mining of a phospholipase D and its application in enzymatic preparation of phosphatidylserine (2018), Bioengineered, 9, 80-89 .
[Tao 2017] Tao, X.; Jia, N.; Cheng, N.; Ren, Y.; Cao, X.; Liu, M.; Wei, D.; Wang, F.Q. Design and evaluation of a phospholipase D based drug delivery strategy of novel phosphatidyl-prodrug (2017), Biomaterials, 131, 1-14 .
[Thakur 2016] Thakur, R.; Panda, A.; Coessens, E.; Raj, N.; Yadav, S.; Balakrishnan, S.; Zhang, Q.; Georgiev, P.; Basak, B.; Pasricha, R.; Wakelam, M.; Ktistakis, N.; Raghu, P. Phospholipase D activity couples plasma membrane endocytosis with retromer dependent recycling (2016), eLife, 5, e18515 .
[Park 2018] Park, J.; Park, J.; Lee, J.; Kim, D.; Hahm, J.; Bae, Y. Role of phospholipase D in the lifespan of Caenorhabditis elegans (2018), Exp. Mol. Med., 50, 008 .
[Lajoie 2015] Lajoie, D.M.; Roberts, S.A.; Zobel-Thropp, P.A.; Delahaye, J.L.; Bandarian, V.; Binford, G.J.; Cordes, M.H. Variable Substrate preference among phospholipase D toxins from sicariid spiders (2015), J. Biol. Chem., 290, 10994-11007 .
[Matsumoto 2015] Matsumoto, Y.; Sugimori, D. Substrate recognition mechanism of Streptomyces phospholipase D and enzymatic measurement of plasmalogen (2015), J. Biosci. Bioeng., 120, 372-379 .
[Mao 2017] Mao, X.; Liu, Q.; Qiu, Y.; Fan, X.; Han, Q.; Liu, Y.; Zhang, L.; Xue, C. Identification of a novel phospholipase D with high transphosphatidylation activity and its application in synthesis of phosphatidylserine and DHA-phosphatidylserine (2017), J. Biotechnol., 249, 51-58 .
[Li 2018] Li, B.; Duan, D.; Wang, J.; Li, H.; Zhang, X.; Zhao, B. Improving phospholipase D activity and selectivity by bio-imprinting-immobilization to produce phosphatidylglycerol (2018), J. Biotechnol., 281, 67-73 .
[Zhu 2015] Zhu, M.; Zou, J.; Li, T.; OBrien, S.A.; Zhang, Y.; Ogden, S.; Zhang, W. Differential roles of phospholipase D proteins in FcepsilonRI-mediated signaling and mast cell function (2015), J. Immunol., 195, 4492-4502 .
[Khatoon 2015] Khatoon, H.; Mansfeld, J.; Schierhorn, A.; Ulbrich-Hofmann, R. Purification, sequencing and characterization of phospholipase D from Indian mustard seeds (2015), Phytochemistry, 117, 65-75 .